pyruvate fermentation to ethanol I (MetaCyc pathway)

3 reactions in ModelSEED biochemistry, ordered through shared intermediates.

1. NAD + Ethanol <=> NADH + H+ + Acetaldehyde
  ethanol:NAD+ oxidoreductase, rxn00543; EC 1.1.1.1, 1.1.1.71; dG'0 4.6 +/- 2.1 kcal/mol (openTECR)
2. NAD + CoA + Acetaldehyde <=> NADH + Acetyl-CoA + H+
  acetaldehyde:NAD+ oxidoreductase (CoA-acetylating), rxn00171; EC 1.2.1.10; dG'0 -4.9 +/- 0.6 kcal/mol (openTECR)
3. Acetyl-CoA + Formate <=> CoA + Pyruvate
  Acetyl-CoA:formate C-acetyltransferase, rxn00157; EC 2.3.1.54; dG'0 4.0 +/- 0.0 kcal/mol (openTECR)

Classes: Fermentation to Lactate; Pyruvate Fermentation to Ehanol; Fermentation to Acetate; Fermentation of Pyruvate; Fermentation to Short-Chain Fatty Acids; Fermentation to Alcohols; Sugar Alcohol Degradation; ; Sugar Derivative Degradation; Carboxylate Degradation; Generation of Precursor Metabolite and Energy; Secondary Metabolite Degradation; Degradation/Utilization/Assimilation

Contained in: superpathway of fermentation (Chlamydomonas reinhardtii); mixed acid fermentation; hexitol fermentation to lactate, formate, ethanol and acetate; superpathway of N-acetylneuraminate degradation

Contains: acetaldehyde biosynthesis I; ethanol degradation I